Enzyme: mannan endo-1,6-alpha-mannosidase
EC 3.2.1.101
Class: Hydrolases > Glycosylases > Glycosidases, i.e. enzymes that hydrolyse O- and S-glycosyl compounds
Systematic name: 6-alpha-D-mannan mannanohydrolase
Also called: endo-alpha-1->6-D-mannanase; endo-1,6-beta-mannanase; mannan endo-1,6-beta-mannosidase; 1,6-alpha-D-mannan mannanohydrolase

## Reaction
- Random hydrolysis of (1->6)-alpha-D-mannosidic linkages in unbranched (1->6)-mannans

## Orthologs
- mannan endo-1,6-alpha-mannosidase (K08257): budding yeast DCW1, DFG5

## History
- EC 3.2.1.101 created 1984, modified 2001

## References
- Nakajima T et al. An endo-alpha1 leads to 6-D-mannanase from a soil bacterium. Purification, properties, and mode of action. J Biol Chem 251:174-81 (1976) PMID:811665
- Brigance WT et al. Organization of the yeast Golgi complex into at least four functionally distinct compartments. Mol Biol Cell 11:171-82 (2000) PMID:10637300
- Nakajima T and Ballou CE. Structure of the linkage region between the polysaccharide and protein parts of Saccharomyces cerevisiae mannan. J Biol Chem 249:7685-94 (1974) PMID:4612041
